MNXR155518: Diacylglycerol acylhydrolase (18:2(9Z,12Z)/18:1(9Z))

Reaction: 1,2-Diacyl-sn-glycerol(18:2(9Z,12Z)/18:1(9Z)) + H2O = 1-acylglycerol (18:2(9Z,12Z)) + (9Z)-octadecenoate
Not balanced or not checked.
Compounds:
- 1,2-Diacyl-sn-glycerol(18:2(9Z,12Z)/18:1(9Z)) (MNXM1091555; biggM:12dgr182n61819Z)
- H2O (WATER; mnx:WATER), H2O, charge 0, SMILES [H]O[H]
- 1-acylglycerol (18:2(9Z,12Z)) (MNXM1093335; biggM:mag182n6)
- (9Z)-octadecenoate (MNXM1364393; chebi:30823), C18H33O2, charge -1, SMILES CCCCCCCC/C=C\CCCCCCCC(=O)[O-]

The same reaction in each source database:
- BiGG DAGAH_LNA_OLE_c (Diacylglycerol acylhydrolase (18:2(9Z,12Z)/18:1(9Z))): H+ + Octadecenoate (n-C18:1) + 1-acylglycerol (18:2(9Z,12Z)) = H2O H2O + 1,2-Diacyl-sn-glycerol(18:2(9Z,12Z)/18:1(9Z))
